Reaction: CTP (MNXM1103718) + 2'-deoxycytidine (MNXM704) = dCMP (MNXM266) + CDP
Not balanced or not checked.

The same reaction in each source database:
- SABIO-RK: CTP + 2'-Deoxycytidine = dCMP + CDP

Names: thymidine kinase; deoxycytidine kinase
EC numbers: 2.7.1.21 (thymidine kinase); 2.7.1.74 (deoxycytidine kinase)
Source identifiers: SABIO-RK 12644
MetaNetX MNXR131418
